nkx2.4a (ZFIN:ZDB-GENE-030131-6336)
Organism: Danio rerio
Type: Gene Ontology causal activity model

Annotated activities:
- nkx2.4a acts causally upstream of or within hypothalamus development [genetic interaction: PMID 25520628]